A glycan

Properties
* Mass: 892.8 (Cer)
* Composition: (Gal)2 (GalNAc)1 (Glc)1 (GlcNAc)1 (Cer)1

This glycan is (Gal)2 (GalNAc)1 (Glc)1 (GlcNAc)1 (Cer)1.
KEGG glycan G02975

Cross-references
* CCSD
* GlyTouCan: G63477YX
* JCGGDB: JCGG-STR002796
